Pathway figure: Transcriptomic analysis reveals FcGR-mediated phagocytosis as a key pathway for the anti-inflammatory action of Polygonatum sibiricum polysaccharides in loach
Paper: Transcriptomic analysis reveals FcγR-mediated phagocytosis as a key pathway for the anti-inflammatory action of Polygonatum sibiricum polysaccharides in loach. Yue Zhao, et al. Front Genet. 2026 Jun 19;17(NA). PMC13327655, F6
Candidate Homo sapiens genes, from OCR of the figure and alias matching: AMPH, LAT, SYK, CDC42, VASP

Caption: Overview of the FcγR-mediated phagocytosis pathway
